Saccharomyces cerevisiae S288C: enzymatic reactions outside pathways, EC 5.5

Source: YeastPathways

Reactions:
- β-D-glucose 6-phosphate => 1D-myo-inositol 3-monophosphate (EC 5.5.1.4; RXN66-579)
   enzyme: inositol-3-phosphate synthase, encoded by INO1 (YJL153C)
